Pathway figure: Proposed model for ANXA2 regulation of AKT activation
Paper: Annexin A2 Regulates AKT Upon H2O2-Dependent Signaling Activation in Cancer Cells. Stéphanie Anais Castaldo, et al. Cancers (Basel). 2019 Apr;11(4):492. PMC6520733, Figure 6
Automatic matches of the figure's words to Homo sapiens gene names (unchecked): EGF, EGFR, PTEN, ANXA2, PRDX2

Caption: Proposed model for ANXA2 regulation of AKT activation. (a) ANXA2 binds to and positively regulates the activity of PTEN. This mechanism might play a role in the regulation of H2O2-dependent signaling, e.g., EGFR/EGF or RAS, leading to inactivation of the PI3K/AKT signaling pathway. (b) In the absence of ANXA2, PTEN activity is inhibited leading to enhanced AKT activation. The activation of the EGFR/PI3K/AKT or RAS/PI3K/AKT signaling pathways enable Rac to bind and activate NADPH oxidase (NOX), ultimately leading to the production of H2O2. Increase in intracellular H2O2 levels induce PRDX2 up-regulation.
